Hspb6 (heat shock protein family B (small) member 6)
Rattus norvegicus, PhosphoSitePlus regulatory sites

Protein type: Chaperone; Heat shock protein
UniProt: P97541

Modified sites with a known effect (1):
- S16 phosphorylation: PSWLRRAsAPLPGFS | domain Crystallin | function: molecular association, regulation | process: apoptosis, inhibited; cytoskeletal reorganization | protein binding: PDE4D (induced) | PMID 12663991; 15105294; 21334344
